enniatins
Sus scrofa, Comparative Toxicogenomics Database, MeSH C100264

Effects on cell and tissue processes:
- enniatins results in decreased cell population proliferation, in Leydig Cells, Cell Line (PMID 25625232)
